Biosynthesis of A40926 in Nonomuraea gerenzanensis

Organism: Nonomuraea gerenzanensis (NCBI taxon 93944)
Biosynthetic class: NRPS, Type I (thioesterases dbv16 (Type I); release by hydrolysis); saccharide, hybrid/tailoring (glycosyltransferase dbv9 (evidence: Activity assay))
Locus: AJ561198.1. Evidence linking the locus to the compound: Knock-out studies; Enzymatic assays; Gene expression correlated with compound production
Annotation: completeness complete, quality questionable.

Compounds
- A40926: bioactivity: antibacterial; database ids chemspider:32741751

Genes, in cluster order
- CAD91190.1 (47 aa, - strand): hypothetical protein
- CAD91191.1 (286 aa, - strand): hypothetical protein. predicted role: biosynthetic, additional; domains PF00561, Abhydrolase_6
- CAD91192.1 (276 aa, - strand): hypothetical protein
- CAD91193.1 (318 aa, - strand): hypothetical protein
- CAD91194.1 (170 aa, - strand): hypothetical protein. predicted role: regulatory
- CAD91195.1 (454 aa, + strand): hypothetical protein
- dbv1 (CAD91196.1; 366 aa, - strand): putative hydroxymandelate oxidase. role: precursor biosynthesis
- dbv2 (CAD91197.1; 356 aa, - strand): putative hydroxymandelate synthase. role: precursor biosynthesis
- dbv3 (CAD91198.1; 867 aa, - strand): putative regulator LuxR family. role: regulation (shown by knock-out)
- dbv4 (CAD91199.1; 321 aa, - strand): putative regulator StrR family. role: regulation (shown by activity assay)
- dbv5 (CAD91200.1; 369 aa, + strand): putative prephenate dehydrogenase. role: precursor biosynthesis
- dbv6 (CAD91201.1; 217 aa, + strand): putative response regulator. role: regulation
- dbv7 (CAD91202.1; 196 aa, + strand): putative VanY-type carboxypeptidase. role: resistance/immunity (shown by other in vivo study)
- dbv8 (CAD91203.1; 319 aa, - strand): Dbv8 protein. role: tailoring (shown by activity assay)
- dbv9 (CAD91204.1; 408 aa, - strand): glycosyltransferase. role: tailoring (shown by activity assay); domains Glyco_transf_28
- dbv10 (CAD91205.1; 489 aa, - strand): halogenase. role: tailoring (shown by knock-out); domains Trp_halogenase
- dbv11 (CAD91206.1; 420 aa, - strand): putative oxygenase OxyC. role: scaffold biosynthesis; domains p450
- dbv12 (CAD91207.1; 398 aa, - strand): putative OxyB monooxigenase. role: scaffold biosynthesis; domains p450
- dbv13 (CAD91208.1; 384 aa, - strand): putative monooxygenase. role: scaffold biosynthesis; domains p450
- dbv14 (CAD91209.1; 393 aa, - strand): putative OxyA monooxygenase. role: scaffold biosynthesis; domains p450
- dbv15 (CAD91210.1; 69 aa, - strand): Dbv15 protein. role: scaffold biosynthesis
- dbv16 (CAD91211.1; 1863 aa, - strand): putative non-ribosomal peptide synthetase, module 7. role: scaffold biosynthesis; domain order NRPS-COM_Nterm - Cglyc - AMP-binding - PCP - X - Thioesterase
- dbv17 (CAD91212.1; 4083 aa, - strand): putative non-ribosomal peptide synthetase, modules 4-6. role: scaffold biosynthesis; domain order NRPS-COM_Nterm - Cglyc - AMP-binding - PCP - Epimerization - TIGR01720 - Cglyc - AMP-binding - PCP - Epimerization - TIGR01720 - Cglyc - AMP-binding - PCP
- dbv18 (CAD91213.1; 753 aa, - strand): putative ABC transporter, Dbv18. role: transport
- dbv19 (CAD91214.1; 232 aa, - strand): putative ABC transporter, Dbv19. role: transport
- dbv20 (CAD91215.1; 535 aa, - strand): putative mannosyltransferase. role: tailoring
- dbv21 (CAD91216.1; 270 aa, - strand): Dbv21 protein. role: tailoring (shown by activity assay); domains PIG-L
- dbv22 (CAD91217.1; 420 aa, - strand): putative sensory kinase. role: regulation
- dbv23 (CAD91218.1; 709 aa, - strand): putative acyltransferase. role: tailoring (shown by knock-out)
- dbv24 (CAD91219.1; 648 aa, + strand): putative ABC transporter, Dbv24. role: transport
- dbv25 (CAD91220.1; 2097 aa, + strand): putative non-ribosomal peptide synthetase, modules 1-2. role: scaffold biosynthesis; domain order AMP-binding - PCP - Cglyc - AMP-binding - PCP - Epimerization - TIGR01720
- dbv26 (CAD91221.1; 1063 aa, + strand): putative non-ribosomal peptide synthetase, module 3. role: scaffold biosynthesis; domain order NRPS-COM_Nterm - Cglyc - AMP-binding - PCP
- dbv27 (CAD91222.1; 277 aa, + strand): putative methyltransferase. role: tailoring
- dbv28 (CAD91223.1; 531 aa, + strand): putative beta-hydroxylase. role: tailoring (shown by knock-out)
- dbv29 (CAD91224.1; 523 aa, - strand): putative hexose oxidase. role: tailoring (shown by activity assay)
- dbv30 (CAD91225.1; 141 aa, + strand): Dbv30 protein
- dbv31 (CAD91226.1; 372 aa, + strand): putative DpgA protein. role: precursor biosynthesis; domains Chal_sti_synt_N, Chal_sti_synt_C
- dbv32 (CAD91227.1; 213 aa, + strand): putative DpgB protein. role: precursor biosynthesis; domain order ECH
- dbv33 (CAD91228.1; 434 aa, + strand): putative DpgC protein. role: precursor biosynthesis; domain order ECH
- dbv34 (CAD91229.1; 265 aa, + strand): putative DpgD protein. role: precursor biosynthesis; domain order ECH
- dbv35 (CAD91230.1; 428 aa, + strand): putative integral membrane ion antiporter. role: transport
- dbv36 (CAD91231.1; 251 aa, - strand): putative type II thioesterase. predicted role: biosynthetic, additional; domain order Thioesterase
- dbv37 (CAD91232.1; 428 aa, + strand): putative HpgT aminotransferase. role: precursor biosynthesis; domain order Aminotran_1_2
- CAD91233.1 (139 aa, + strand): hypothetical protein. predicted role: regulatory
- CAD91234.1 (222 aa, + strand): hypothetical protein. predicted role: other
- CAD91235.1 (166 aa, + strand): hypothetical protein
- CAD91236.1 (348 aa, - strand): hypothetical protein
- CAD91237.1 (281 aa, - strand): hypothetical protein
- CAD91238.1 (514 aa, + strand): hypothetical protein
- CAD91239.1 (283 aa, - strand): hypothetical protein. predicted role: biosynthetic, additional; domain order PKS_KR
- CAD91240.1 (316 aa, - strand): hypothetical protein
- CAD91241.1 (258 aa, - strand): hypothetical protein. predicted role: transport
- CAD91242.1 (391 aa, - strand): hypothetical protein. predicted role: transport
- CAD91243.1 (217 aa, - strand): hypothetical protein. predicted role: transport
- CAD91244.1 (186 aa, + strand): hypothetical protein

Assembly line
Module 1 on dbv25 (NRPS type1): adenylation selecting 4-hydroxyphenylglycine [Sequence-based prediction] - epimerase
Module 2 on dbv25 (NRPS type1): condensation - adenylation selecting tyrosine [Sequence-based prediction] - epimerase
Module 3 on dbv26 (NRPS type1): condensation - adenylation selecting 3,5-dihydroxyphenylglycine [Sequence-based prediction]
Module 4 on dbv17 (NRPS type1): condensation - adenylation selecting 4-hydroxyphenylglycine [Sequence-based prediction] - epimerase
Module 5 on dbv17 (NRPS type1): condensation - adenylation selecting 4-hydroxyphenylglycine [Sequence-based prediction] - epimerase
Module 6 on dbv17 (NRPS type1): condensation - adenylation selecting tyrosine [Sequence-based prediction]
Module 7 on dbv16 (NRPS type1): condensation - adenylation selecting 3,5-dihydroxyphenylglycine [Sequence-based prediction]

References: PMID 12837387, PMID 15664522, PMID 16007453, PMID 16499611, PMID 17044690, PMID 17935335, PMID 20414653, PMID 17873036